# Targets of MBP1

Organism: Saccharomyces cerevisiae S288C
Source: Saccharomyces Genome Database

Targets (116):
- SNR84 (snR84), ncRNA: chromatin immunoprecipitation-chip
- YNCP0022W (tA(AGC)P), tRNA-Ala: chromatin immunoprecipitation-chip
- YNCP0018C (tC(GCA)P2), tRNA-Cys: chromatin immunoprecipitation-chip
- RFA1 (YAR007C), replication factor A subunit protein RFA1: chromatin immunoprecipitation-chip
- SEN34 (YAR008W), tRNA splicing endonuclease subunit SEN34: chromatin immunoprecipitation-chip
- POL12 (YBL035C), DNA-directed DNA polymerase alpha subunit POL12: chromatin immunoprecipitation-chip
- SLM4 (YBR077C), Slm4p: chromatin immunoprecipitation-chip
- ECM33 (YBR078W), Ecm33p: chromatin immunoprecipitation-chip
- MRC1 (YCL061C), chromatin-modulating protein MRC1: chromatin immunoprecipitation-chip
- HCM1 (YCR065W), Hcm1p: chromatin immunoprecipitation-chip
- MCD1 (YDL003W), kleisin alpha: chromatin immunoprecipitation-chip
- CDC7 (YDL017W), serine/threonine protein kinase CDC7: chromatin immunoprecipitation-chip
- ERP3 (YDL018C), Erp3p: chromatin immunoprecipitation-chip
- DUN1 (YDL101C), serine/threonine protein kinase DUN1: chromatin immunoprecipitation-chip
- DNF2 (YDR093W), aminophospholipid-translocating P4-type ATPase DNF2: chromatin immunoprecipitation-chip
- MSH6 (YDR097C), mismatch repair ATPase MSH6: chromatin immunoprecipitation-chip
- PDS1 (YDR113C), securin: chromatin immunoprecipitation-chip
- MRX14 (YDR115W), mitochondrial 54S ribosomal protein bL34m MRX14: chromatin immunoprecipitation-chip
- DIN7 (YDR263C), exodeoxyribonuclease DIN7: chromatin immunoprecipitation-chip
- SUR2 (YDR297W), sphingosine hydroxylase: chromatin immunoprecipitation-chip
- GIC2 (YDR309C), Gic2p: chromatin immunoprecipitation-chip
- YHP1 (YDR451C), Yhp1p: chromatin immunoprecipitation-chip
- PPN1 (YDR452W), endopolyphosphatase: chromatin immunoprecipitation-chip
- GIN4 (YDR507C), protein kinase GIN4: chromatin immunoprecipitation-chip
- AGE1 (YDR524C), GTPase-activating protein AGE1: chromatin immunoprecipitation-chip
- YDR524C-B, uncharacterized protein: chromatin immunoprecipitation-chip
- YDR524W-C, uncharacterized protein: chromatin immunoprecipitation-chip
- SNA2 (YDR525W-A), Sna2p: chromatin immunoprecipitation-chip
- RBA50 (YDR527W), Rba50p: chromatin immunoprecipitation-chip
- HLR1 (YDR528W), Hlr1p: chromatin immunoprecipitation-chip
- SIT1 (YEL065W), siderophore transporter: microarray RNA expression level
- RNR1 (YER070W), ribonucleotide-diphosphate reductase subunit RNR1: chromatin immunoprecipitation-chip; microarray RNA expression level
- RAD51 (YER095W), recombinase RAD51: microarray RNA expression level
- SWI4 (YER111C), SBF complex DNA-binding subunit SWI4: chromatin immunoprecipitation-chip
- LSM4 (YER112W), U6 snRNA complex subunit LSM4: chromatin immunoprecipitation-chip
- SHO1 (YER118C), osmosensor SHO1: chromatin immunoprecipitation-chip
- BUD9 (YGR041W), Bud9p: chromatin immunoprecipitation-chip
- PAC10 (YGR078C), tubulin-binding prefolding complex subunit PAC10: chromatin immunoprecipitation-chip
- YGR079W, uncharacterized protein: chromatin immunoprecipitation-chip
- CLB6 (YGR109C), B-type cyclin CLB6: chromatin immunoprecipitation-chip
- YGR109W-A, gag protein: chromatin immunoprecipitation-chip
- YGR109W-B, gag-pol fusion protein: chromatin immunoprecipitation-chip
- CRH1 (YGR189C), transglycosylase: chromatin immunoprecipitation-chip
- TOS2 (YGR221C), Tos2p: chromatin immunoprecipitation-chip
- PET54 (YGR222W), Pet54p: chromatin immunoprecipitation-chip
- GIC1 (YHR061C), Gic1p: chromatin immunoprecipitation-chip
- ERP5 (YHR110W), Erp5p: chromatin immunoprecipitation-chip
- SKG6 (YHR149C), Skg6p: chromatin immunoprecipitation-chip
- PEX28 (YHR150W), Pex28p: chromatin immunoprecipitation-chip
- SPO16 (YHR153C), Spo16p: chromatin immunoprecipitation-chip
- RTT107 (YHR154W), Rtt107p: chromatin immunoprecipitation-chip
- IRR1 (YIL026C), cohesin subunit IRR1: chromatin immunoprecipitation-chip
- AXL2 (YIL140W), Axl2p: chromatin immunoprecipitation-chip
- JEM1 (YJL073W), Jem1p: chromatin immunoprecipitation-chip
- SMC3 (YJL074C), cohesin subunit SMC3: chromatin immunoprecipitation-chip
- ASF1 (YJL115W), nucleosome assembly factor ASF1: chromatin immunoprecipitation-chip
- NCA3 (YJL116C), SUN family protein NCA3: chromatin immunoprecipitation-chip
- MNN5 (YJL186W), alpha-1,2-mannosyltransferase MNN5: chromatin immunoprecipitation-chip
- SWE1 (YJL187C), tyrosine protein kinase SWE1: chromatin immunoprecipitation-chip
- CDC6 (YJL194W), AAA family ATPase CDC6: chromatin immunoprecipitation-chip
- ELO1 (YJL196C), fatty acid elongase ELO1: chromatin immunoprecipitation-chip
- AVT1 (YJR001W), Avt1p: chromatin immunoprecipitation-chip
- RBH2 (YJR030C), Rbh2p: chromatin immunoprecipitation-chip
- POL32 (YJR043C), DNA polymerase delta subunit POL32: chromatin immunoprecipitation-chip
- CAP1 (YKL007W), Cap1p: chromatin immunoprecipitation-chip
- LAC1 (YKL008C), sphingosine N-acyltransferase LAC1: chromatin immunoprecipitation-chip
- HSL1 (YKL101W), protein kinase HSL1: chromatin immunoprecipitation-chip
- APE1 (YKL103C), metalloaminopeptidase APE1: chromatin immunoprecipitation-chip
- MSA2 (YKR077W), Msa2p: chromatin immunoprecipitation-chip
- CDC45 (YLR103C), DNA replication initiation factor CDC45: chromatin immunoprecipitation-chip
- LCL2 (YLR104W), Lcl2p: chromatin immunoprecipitation-chip
- YLR297W, uncharacterized protein: microarray RNA expression level
- EXG1 (YLR300W), glucan 1,3-beta-glucosidase: chromatin immunoprecipitation-chip
- IKI3 (YLR384C), Elongator subunit IKI3: chromatin immunoprecipitation-chip
- SWC7 (YLR385C), Swc7p: chromatin immunoprecipitation-chip
- VAC14 (YLR386W), Vac14p: chromatin immunoprecipitation-chip
- SEN1 (YLR430W), DNA/RNA helicase SEN1: chromatin immunoprecipitation-chip
- ERV25 (YML012W), Erv25p: chromatin immunoprecipitation-chip
- YOX1 (YML027W), Yox1p: chromatin immunoprecipitation-chip
- FET3 (YMR058W), ferroxidase FET3: microarray RNA expression level
- CTF18 (YMR078C), Ctf18p: chromatin immunoprecipitation-chip
- SEC14 (YMR079W), phosphatidylinositol/phosphatidylcholine transfer protein SEC14: chromatin immunoprecipitation-chip
- SPT21 (YMR179W), Spt21p: chromatin immunoprecipitation-chip
- CLN1 (YMR199W), cyclin CLN1: chromatin immunoprecipitation-chip
- ATR2 (YMR279C), Atr2p: chromatin immunoprecipitation-chip
- SCW10 (YMR305C), putative family 17 glucosidase: chromatin immunoprecipitation-chip
- FKS3 (YMR306W), putative 1,3-beta-D-glucan synthase: chromatin immunoprecipitation-chip
- GAS1 (YMR307W), 1,3-beta-glucanosyltransferase GAS1: chromatin immunoprecipitation-chip
- DIA1 (YMR316W), Dia1p: microarray RNA expression level
- APJ1 (YNL077W), Apj1p: chromatin immunoprecipitation-chip
- POL1 (YNL102W), DNA-directed DNA polymerase alpha catalytic subunit POL1: chromatin immunoprecipitation-chip
- CHS1 (YNL192W), chitin synthase CHS1: chromatin immunoprecipitation-chip
- MGS1 (YNL218W), ssDNA-dependent ATPase MGS1: chromatin immunoprecipitation-chip
- ALG9 (YNL219C), dolichyl-P-Man:Man(6)GlcNAc(2)-PP-dolichol alpha-1,2-mannosyltransferase: chromatin immunoprecipitation-chip
- PDR16 (YNL231C), phosphatidylinositol transporter: chromatin immunoprecipitation-chip
- TOF1 (YNL273W), Tof1p: chromatin immunoprecipitation-chip
- GOR1 (YNL274C), glyoxylate reductase: chromatin immunoprecipitation-chip
- PCL1 (YNL289W), Pcl1p: chromatin immunoprecipitation-chip
- CLA4 (YNL298W), serine/threonine protein kinase CLA4: chromatin immunoprecipitation-chip
- RFA2 (YNL312W), Rfa2p: chromatin immunoprecipitation-chip
- EMW1 (YNL313C), tetratricopeptide repeat-containing protein EMW1: chromatin immunoprecipitation-chip
- NRM1 (YNR009W), Nrm1p: chromatin immunoprecipitation-chip
- MSA1 (YOR066W), Msa1p: chromatin immunoprecipitation-chip
- CDC21 (YOR074C), thymidylate synthase: chromatin immunoprecipitation-chip
- UFE1 (YOR075W), Ufe1p: chromatin immunoprecipitation-chip
- CIP1 (YPL014W), Cip1p: chromatin immunoprecipitation-chip; microarray RNA expression level
- HST2 (YPL015C), histone deacetylase HST2: chromatin immunoprecipitation-chip
- RRD2 (YPL152W), peptidylprolyl isomerase RRD2: chromatin immunoprecipitation-chip
- YPL152W-A, uncharacterized protein: chromatin immunoprecipitation-chip
- RAD53 (YPL153C), serine/threonine/tyrosine protein kinase RAD53: chromatin immunoprecipitation-chip
- ACM1 (YPL267W), Acm1p: chromatin immunoprecipitation-chip
- CLB5 (YPR120C), B-type cyclin CLB5: chromatin immunoprecipitation-chip
- THI22 (YPR121W), putative phosphomethylpyrimidine kinase: chromatin immunoprecipitation-chip
- KRE6 (YPR159W), beta-glucan synthesis-associated protein KRE6: chromatin immunoprecipitation-chip
- CSA1 (YPR174C), Csa1p: chromatin immunoprecipitation-chip
- DPB2 (YPR175W), DNA polymerase epsilon noncatalytic subunit: chromatin immunoprecipitation-chip

Regulator gene: YDL056W, transcription factor MBP1
